Serpina9: innate immunity interactions
Curated in InnateDB. Organism: Mus musculus.

- Serpina9 interacts with Irf8 (physical association; Serpina9 dna). chromatin immunoprecipitation array, macrophage, ascites, PMID 21731497